Putrescine biosynthesis via agmatine pathway in Salmonella choleraesuis (strain SC-B67)

Class: Amine and polyamine biosynthesis

Sub-pathway: putrescine from agmatine
Step 1 of 1: Agmatinase, gene speB (SCH_3020), UniProt Q57K36, EC 3.5.3.11
  agmatine + H2O = urea + putrescine [RHEA:13929]
  Cofactors: Mn(2+)
  Function: Catalyzes the formation of putrescine from agmatine.
  Evidence for the pathway: by sequence model
